Ortholog: vacuolar amino acid transporter 5/6/7
KEGG ortholog K28671
Symbol: AVT5_6_7
